UDP-N-acetyl-alpha-D-glucosamine biosynthesis in Clostridium kluyveri (strain NBRC 12016)

Class: Nucleotide-sugar biosynthesis

Sub-pathway: N-acetyl-alpha-D-glucosamine 1-phosphate from alpha-D-glucosamine 6-phosphate (route II)
Step 2 of 2: Bifunctional protein GlmU, gene glmU (CKR_0121), UniProt B9DY47, EC 2.7.7.23, 2.3.1.157
  alpha-D-glucosamine 1-phosphate + acetyl-CoA = N-acetyl-alpha-D-glucosamine 1-phosphate + CoA + H(+) [RHEA:13725]
  N-acetyl-alpha-D-glucosamine 1-phosphate + UTP + H(+) = UDP-N-acetyl-alpha-D-glucosamine + diphosphate [RHEA:13509]
  Cofactors: Mg(2+)
  Location: Cytoplasm
  Evidence for the pathway: by sequence model

Sub-pathway: UDP-N-acetyl-alpha-D-glucosamine from N-acetyl-alpha-D-glucosamine 1-phosphate
Step 1 of 1: Bifunctional protein GlmU, gene glmU (CKR_0121), UniProt B9DY47, EC 2.7.7.23, 2.3.1.157
  alpha-D-glucosamine 1-phosphate + acetyl-CoA = N-acetyl-alpha-D-glucosamine 1-phosphate + CoA + H(+) [RHEA:13725]
  N-acetyl-alpha-D-glucosamine 1-phosphate + UTP + H(+) = UDP-N-acetyl-alpha-D-glucosamine + diphosphate [RHEA:13509]
  Cofactors: Mg(2+)
  Location: Cytoplasm
  Function: Catalyzes the last two sequential reactions in the de novo biosynthetic pathway for UDP-N-acetylglucosamine (UDP-GlcNAc). The C-terminal domain catalyzes the transfer of acetyl group from acetyl coenzyme A to glucosamine-1-phosphate (GlcN-1-P) to produce N-acetylglucosamine-1-phosphate (GlcNAc-1-P), which is converted into UDP-GlcNAc by the transfer of uridine 5-monophosphate (from uridine 5-triphosphate), a reaction catalyzed by the N-terminal domain.
  Evidence for the pathway: by sequence model
